Systemic Therapy for Hepatocellular Carcinoma: Current Updates and Outlook
Systemic Therapy for Hepatocellular Carcinoma: Current Updates and Outlook. Yinjie Fan, et al. J Hepatocell Carcinoma. 2022;9:233-263. PMC8977221, F1

Brief mechanisms of action mediating synergistic effects of combined immunotherapies. (a) Blocking the PD-1/L1 pathway alone does not induce an antitumor immune response, but inhibition of the CTLA-4 pathway via anti-CTLA-4 antibody promotes activated CD8+ T cells accumulating in lymph nodes and then infiltrating into TME, enhancing the antitumor effects of anti-PD1/L1 antibody. (b and c) LRTs or metronomic CTs trigger the release or exposure of immunostimulatory molecules like TAAs by damaging cancer cells, followed by the blockade of the PD-1/L1 and CTLA-4 pathway by anti-PD1/L1 and anti-CTLA-4 antibody, resulting in robust antitumor immune response,,.

Candidate Homo sapiens genes, from OCR of the figure and alias matching: NDUFA13, CD28, CD80, ECT, APCS
